MNXR134874: 12-methyl-3-hydroxy-tetra-decanoyl-ACP hydro-lyase

Reaction: 12-methyl-trans-tetra-dec-2-enoyl-ACP (MNXM8015) + H2O (WATER) = 12-methyl-3-hydroxy-tetra-decanoyl-ACP (MNXM9682)
Not balanced or not checked.
Compounds:
- 12-methyl-trans-tetra-dec-2-enoyl-ACP (MNXM8015; seedM:cpd11514)
- H2O (WATER; mnx:WATER), H2O, charge 0, SMILES [H]O[H]
- 12-methyl-3-hydroxy-tetra-decanoyl-ACP (MNXM9682; seedM:cpd11513)
EC numbers: 4.2.1.0

The same reaction in each source database:
- ModelSEED rxn05377 (12-methyl-3-hydroxy-tetra-decanoyl-ACP hydro-lyase): 12-methyl-3-hydroxy-tetra-decanoyl-ACP = H2O + 12-methyl-trans-tetra-dec-2-enoyl-ACP
